L-isoleucine biosynthesis in Mycobacterium sp. (strain MCS)

Class: Amino-acid biosynthesis

Sub-pathway: L-isoleucine from 2-oxobutanoate
Step 2 of 4: Ketol-acid reductoisomerase (NADP(+)), gene ilvC (Mmcs_1908), UniProt Q1BAR7, EC 1.1.1.86
  (2R)-2,3-dihydroxy-3-methylbutanoate + NADP(+) = (2S)-2-acetolactate + NADPH + H(+) [RHEA:22068]
  (2R,3R)-2,3-dihydroxy-3-methylpentanoate + NADP(+) = (S)-2-ethyl-2-hydroxy-3-oxobutanoate + NADPH + H(+) [RHEA:13493]
  Cofactors: Mg(2+)
  Function: Involved in the biosynthesis of branched-chain amino acids (BCAA). Catalyzes an alkyl-migration followed by a ketol-acid reduction of (S)-2-acetolactate (S2AL) to yield (R)-2,3-dihydroxy-isovalerate. In the isomerase reaction, S2AL is rearranged via a Mg-dependent methyl migration to produce 3-hydroxy-3-methyl-2-ketobutyrate (HMKB). In the reductase reaction, this 2-ketoacid undergoes a metal-dependent reduction by NADPH to yield (R)-2,3-dihydroxy-isovalerate.
  Evidence for the pathway: by sequence model
